A compound

[Properties]
- Formula: C22H31NO2
- Exact mass: 341.2355
- Mol weight: 341.49

[Classification]
- Phytochemical compounds > Alkaloids > Alkaloids derived by amination reactions > Terpenoid alkaloids

This compound is Lindheimerine.
KEGG compound C08695

[Cross-references]
- CAS: 68831-67-4
- PubChem: 10888
- ChEBI: 6475
- KNApSAcK: C00001651
- J-GLOBAL: J2.766.687F
